Alanine Aspartate Metabolism in Klebsiella pneumoniae subsp. pneumoniae MGH 78578
Subsystem of iYL1228, a genome-scale metabolic model of Klebsiella pneumoniae subsp. pneumoniae MGH 78578. It holds 1 reaction and 1 gene.

1. D-Amino acid dehydrogenase (DAAD), EC 1.4.99.1
   D-Alanine + Flavin adenine dinucleotide oxidized + H2O -> Flavin adenine dinucleotide reduced + Ammonium + Pyruvate  (cytosol)
   Genes: dadA